Formaldehyde degradation in Methylobacterium sp. (strain 4-46)

Class: One-carbon metabolism

Sub-pathway: formate from formaldehyde (H(4)MPT route)
Step 3 of 5: Methenyltetrahydromethanopterin cyclohydrolase, gene mch (M446_5780), UniProt B0UF36, EC 3.5.4.27
  5,10-methenyl-5,6,7,8-tetrahydromethanopterin + H2O = N(5)-formyl-5,6,7,8-tetrahydromethanopterin + H(+) [RHEA:19053]
  Location: Cytoplasm
  Function: Catalyzes the hydrolysis of methenyl-H(4)MPT(+) to 5-formyl-H(4)MPT.
  Evidence for the pathway: by sequence model
